Organism: Prosthecochloris aestuarii DSM 271
Source: RegPrecise 3
Regulator type: RNA regulatory element
Size: 2 genes in 1 operons
Method: comparative genomics reconstruction; positions are relative to the first gene's start codon

Regulated operons:
Operon metY-metX
  Element: TGTCATCCAGAAAGG... at -220 (score 70.2)
  metY (Paes_0729): O-acetylhomoserine sulfhydrylase (EC 2.5.1.49)
  metX (Paes_0730): Homoserine O-acetyltransferase (EC 2.3.1.31)

Regulon: SAM regulon
Biological process: Methionine biosynthesis
Effector: S-adenosylmethionine
Regulator family: RF00162
Regulog: SAM - Chlorobiales
